Organism: Homo sapiens
Source: GO Intercell, mainclass

Members (525):
1. A0A2R8Y747, ADA2, ADCYAP1, ADIPOQ, ADM, ADM2, AGRP, AGT, AIMP1, ALKAL1, ALKAL2, AMBN, AMELX, AMH, ANG, ANGPT1, ANGPT2, ANGPT4, ANGPTL3, ANGPTL8, APELA, APLN, APOA1, APOA2, APOB, APOE, APP, AREG, ARTN, ASIP, AVP, BAG6, BDNF, BGLAP, BMP1, BMP10, BMP15, BMP2, BMP3, BMP4, BMP5, BMP6, BMP7, BMP8A, BMP8B, BTC, C17orf99, C1QTNF12, C1QTNF4, C1QTNF9
2. C3, C5, CALCA, CALCB, CARTPT, CCK, CCL1, CCL11, CCL13, CCL14, CCL15, CCL16, CCL17, CCL18, CCL19, CCL2, CCL20, CCL21, CCL22, CCL23, CCL24, CCL25, CCL26, CCL27, CCL28, CCL3, CCL3L1, CCL4, CCL4L1, CCL5, CCL7, CCL8, CCN3, CCN6, CD274, CD40LG, CD48, CD70, CD80, CD86, CDNF, CER1, CGA, CGB1, CGB2, CGB7, CGB8, CHGB, CHLSN, CKLF
3. CLCF1, CLEC11A, CLU, CMTM1, CMTM2, CMTM3, CMTM5, CMTM7, CMTM8, CNTF, COLEC10, COPA, CORT, CRH, CRIPTO, CRIPTO3, CRLF1, CSF1, CSF2, CSF3, CSH1, CSH2, CSHL1, CSPG5, CTF1, CTSG, CX3CL1, CXCL1, CXCL10, CXCL11, CXCL12, CXCL13, CXCL14, CXCL16, CXCL2, CXCL3, CXCL5, CXCL6, CXCL8, CXCL9, DAND5, DEFB103B, DEFB104A, DEFB109B, DEFB110, DEFB114, DEFB130A, DEFB130B, DEFB133, DEFB4A
4. DKK1, DLL1, DPP4, EBI3, EDA, EDN1, EDN2, EDN3, EFEMP1, EFNA5, EGF, ENDOU, ENG, ENHO, EPGN, EPO, EREG, ERFE, F2, F2RL2, FAM3B, FAM3C, FAM3D, FASLG, FBN1, FBN2, FBN3, FGF1, FGF10, FGF12, FGF16, FGF17, FGF18, FGF19, FGF2, FGF20, FGF21, FGF22, FGF23, FGF3, FGF4, FGF5, FGF6, FGF7, FGF8, FGF9, FLRT2, FLRT3, FLT3LG, FN1
5. FNDC5, FSHB, GAL, GALP, GAS6, GAST, GCG, GDF1, GDF10, GDF11, GDF15, GDF2, GDF3, GDF5, GDF6, GDF7, GDF9, GDNF, GFER, GFRAL, GH1, GH2, GHRH, GHRL, GIP, GKN1, GMFG, GNRH1, GNRH2, GPHA2, GPHB5, GPI, GPR15LG, GREM1, GREM2, GRN, GRP, GUCA2A, HAMP, HBEGF, HCRT, HDGF, HDGFL3, HGF, HLA-C, HLA-E, HMGB1, HMGB2, HSP90AB1, HSPA1A
6. HSPA8, IAPP, ICOSLG, IFNA10, IFNA13, IFNA14, IFNA16, IFNA17, IFNA2, IFNA21, IFNA4, IFNA5, IFNA6, IFNA7, IFNA8, IFNB1, IFNE, IFNG, IFNK, IFNL1, IFNL2, IFNL3, IFNL4, IFNW1, IGF1, IGF2, IGFBP2, IGFBP5, IGFBP7, IL10, IL11, IL12A, IL12B, IL13, IL15, IL16, IL17A, IL17B, IL17C, IL17D, IL17F, IL18, IL19, IL1A, IL1B, IL1F10, IL1RN, IL2, IL20, IL21
7. IL22, IL23A, IL24, IL25, IL26, IL27, IL3, IL31, IL32, IL33, IL34, IL36A, IL36B, IL36G, IL36RN, IL37, IL4, IL5, IL6, IL7, IL9, INHA, INHBA, INHBB, INHBC, INHBE, INS, INS-IGF2, INSL3, INSL4, INSL5, INSL6, JAG1, KITLG, KL, KNG1, LACRT, LAMA5, LEFTY1, LEFTY2, LEP, LGALS1, LGALS3, LGALS9, LGI1, LHB, LIF, LRPAP1, LRRC32, LTA
8. LTB, LTBP1, LYN, MANF, MDK, METRN, METRNL, MIA, MICA, MIF, MLN, MMRN2, MSMP, MSTN, NAMPT, NBL1, NDP, NECTIN2, NECTIN4, NENF, NGF, NMB, NODAL, NOG, NPFF, NPPA, NPPB, NPPC, NPVF, NPY, NRG1, NRG2, NRG3, NRG4, NRROS, NRTN, NTF3, NTF4, NTS, OGN, OSM, OSTN, OXT, PARK7, PDGFA, PDGFB, PDGFC, PDGFD, PDYN, PENK
9. PF4, PF4V1, PGF, PGLYRP1, PLAU, PMCH, PMCHL1, PNOC, POMC, PPBP, PPY, PRL, PRLH, PROK1, PSPN, PTH, PTHLH, PTN, PVR, PYY, PYY3, Q6UY13, QRFP, REG1A, REG3A, RELN, RETN, RETNLB, RLN1, RLN2, RLN3, S100A4, SCG2, SCGB3A1, SCT, SECTM1, SEMA3A, SEMA3B, SEMA3C, SEMA3D, SEMA3E, SEMA3F, SEMA3G, SEMA4C, SEMA4D, SEMA5A, SEMA7A, SFRP2, SHH, SLURP1
10. SPP1, SPX, SRC, SST, STC1, STC2, TAFA1, TAFA2, TAFA3, TAFA4, TAFA5, TFF1, TG, TGFA, TGFB1, TGFB2, TGFB3, THBS4, THNSL2, THPO, TIMP1, TNF, TNFRSF11B, TNFRSF14, TNFSF10, TNFSF11, TNFSF12, TNFSF13, TNFSF13B, TNFSF14, TNFSF15, TNFSF18, TNFSF4, TNFSF8, TNFSF9, TRH, TSHB, TSLP, TTR, UCN, UCN2, UCN3, ULBP1, ULBP2, UTS2, UTS2B, VEGFA, VEGFB, VEGFC, VEGFD
11. VGF, VIP, VSTM1, WNT1, WNT10A, WNT10B, WNT11, WNT16, WNT2, WNT2B, WNT3, WNT3A, WNT4, WNT5A, WNT5B, WNT6, WNT7A, WNT7B, WNT8A, WNT8B, WNT9A, WNT9B, XCL1, XCL2, ZP3

Category: receptor activation